# Tetracycline Drug Metabolism Action Pathway (PW144870)

Organism: Homo sapiens
Category: Drug Action

## Compounds and other labels in the diagram
Tetracycline